Left side:
- (20S)-hydroxypregn-4-en-3-one [(20S)-20-hydroxypregn-4-en-3-one]: CHEBI:28453; formula C21H32O2, charge 0; SMILES C[C@H](O)[C@H]1CC[C@H]2[C@@H]3CCC4=CC(=O)CC[C@]4(C)[C@H]3CC[C@]12C
- NAD(+) [NAD(1−)]: CHEBI:57540; formula C21H26N7O14P2, charge -1; SMILES NC(=O)c1ccc[n+]([C@@H]2O[C@H](COP(=O)([O-])OP(=O)([O-])OC[C@H]3O[C@@H](n4cnc5c(N)ncnc54)[C@H](O)[C@@H]3O)[C@@H](O)[C@H]2O)c1
Right side:
- progesterone: CHEBI:17026; formula C21H30O2, charge 0; SMILES CC(=O)[C@H]1CC[C@H]2[C@@H]3CCC4=CC(=O)CC[C@]4(C)[C@H]3CC[C@]12C
- NADH [NADH(2−)]: CHEBI:57945; formula C21H27N7O14P2, charge -2; SMILES NC(=O)C1=CN([C@@H]2O[C@H](COP(=O)([O-])OP(=O)([O-])OC[C@H]3O[C@@H](n4cnc5c(N)ncnc54)[C@H](O)[C@@H]3O)[C@@H](O)[C@H]2O)C=CC1
- H(+) [hydron]: CHEBI:15378; formula H, charge 1; SMILES [H+]
Reaction SMILES (left to right): [H][C@@]12CCC3=CC(=O)CC[C@]3(C)[C@@]1([H])CC[C@@]1(C)[C@@]2([H])CC[C@]1([H])[C@H](C)O.NC(=O)C1=CC=C[N+]([C@@H]2O[C@H](COP(=O)([O-])OP(=O)([O-])OC[C@H]3O[C@@H](N4C=NC5=C4N=CN=C5N)[C@H](O)[C@@H]3O)[C@@H](O)[C@H]2O)=C1>>[H][C@@]12CCC3=CC(=O)CC[C@]3(C)[C@@]1([H])CC[C@]1(C)[C@@H](C(C)=O)CC[C@@]21[H].NC(=O)C1=CN([C@@H]2O[C@H](COP(=O)([O-])OP(=O)([O-])OC[C@H]3O[C@@H](N4C=NC5=C4N=CN=C5N)[C@H](O)[C@@H]3O)[C@@H](O)[C@H]2O)C=CC1.[H+]
Status: approved, chemically balanced.

Enzymes curated in Swiss-Prot (15 proteins, 7 organisms):
- Homo sapiens (Human): AKR1C4, Aldo-keto reductase family 1 member C4 (P17516; experimental; PMID:10998348); HSD17B2, 17-beta-hydroxysteroid dehydrogenase type 2 (P37059; experimental; PMID:10385431, PMID:11940569, PMID:8099587); AKR1C3, Aldo-keto reductase family 1 member C3 (P42330; experimental; PMID:10998348); AKR1C2, Aldo-keto reductase family 1 member C2 (P52895; experimental; PMID:10998348); AKR1C1, Aldo-keto reductase family 1 member C1 (Q04828; experimental; PMID:10998348)
- Bos taurus (Bovine): AKR1C3, Aldo-keto reductase family 1 member C3 (P05980; by similarity); AKR1C4, Aldo-keto reductase family 1 member C4 (P52898; by similarity)
- Macaca fascicularis (Crab-eating macaque) (Cynomolgus monkey): AKR1C4, Aldo-keto reductase family 1 member C4 (Q95JH5; by similarity); AKR1C1, Aldo-keto reductase family 1 member C1 (Q95JH7; by similarity)
- Macaca fuscata fuscata (Japanese macaque): AKR1C4, Aldo-keto reductase family 1 member C4 (Q95JH4; by similarity); AKR1C1, Aldo-keto reductase family 1 member C1 (Q95JH6; by similarity)
- Mus musculus (Mouse): Hsd17b2, Estradiol 17-beta-dehydrogenase 2 (P51658; by similarity)
- Pongo abelii (Sumatran orangutan) (Pongo pygmaeus abelii): AKR1C3, Aldo-keto reductase family 1 member C3 (Q5R7C9; by similarity); AKR1C1, Aldo-keto reductase family 1 member C1 (Q5REQ0; by similarity)
- Rattus norvegicus (Rat): Hsd17b2, Estradiol 17-beta-dehydrogenase 2 (Q62730; by similarity)

Literature: PMID:10998348, PMID:8099587

These participants make up RHEA:42108: (20S)-hydroxypregn-4-en-3-one + NAD(+) = progesterone + NADH + H(+)
